1,2-diacyl-sn-glycerol acylhydrolase
KEGG reaction R02687

Equation:
1,2-Diacyl-sn-glycerol + H2O <=> 1-Acylglycerol + Fatty acid

Compounds:
H2O (C00001, H2O)
Fatty acid (C00162, CHO2R)
1,2-Diacyl-sn-glycerol (C00641, C5H6O5R2)
1-Acylglycerol (C01885, C4H7O4R)

Substrate-product pairs:
1,2-Diacyl-sn-glycerol / 1-Acylglycerol (RC00037)
Fatty acid / 1,2-Diacyl-sn-glycerol (RC00094)

Pathways:
Glycerolipid metabolism (map00561)
Metabolic pathways (map01100)

Modules:
Acylglycerol degradation (M00098)

Enzymes:
triacylglycerol lipase (EC 3.1.1.3)

Orthologs:
triacylglycerol lipase (lip, TGL2, K01046): human LIPC, LIPG; budding yeast TGL2
bile salt-stimulated lipase (CEL, K12298): human CEL
patatin-like phospholipase domain-containing protein 3 (PNPLA3, K13534): human PNPLA3
pancreatic triacylglycerol lipase (PNLIP, PL, K14073): human PNLIP
pancreatic lipase-related protein 1 (PNLIPRP1, PLRP1, K14074): human PNLIPRP1
pancreatic lipase-related protein 2 (PNLIPRP2, PLRP2, K14075): human PNLIPRP2
pancreatic lipase-related protein 3 (PNLIPRP3, PLRP3, K14076): human PNLIPRP3
gastric triacylglycerol lipase (LIPF, K14452): human LIPF
TAG lipase / steryl ester hydrolase / phospholipase A2 / LPA acyltransferase (TGL4, K14674): budding yeast TGL4, TGL5; Arabidopsis SDP1-LIKE, SDP1
TAG lipase / lysophosphatidylethanolamine acyltransferase (TGL3, K14675): budding yeast TGL3
patatin-like phospholipase domain-containing protein 2 (PNPLA2, ATGL, K16816): human PNPLA2
lipase ATG15 (ATG15, AUT5, K17900): budding yeast ATG15
hepatic triacylglycerol lipase (LIPC, K22283): human LIPC
endothelial lipase (LIPG, K22284): human LIPG

Comment:
see R02688 (2-acyl type reaction)
